Trimedoxime
Electrophorus electricus, Comparative Toxicogenomics Database, MeSH D014289

Interactions in context:
- Trimedoxime affects the reaction [VX-agent results in decreased activity of ACHE protein] (PMID 24345352)
- Trimedoxime inhibits the reaction [Dichlorvos inhibits the reaction [ACHE protein results in increased hydrolysis of Acetylthiocholine analog]] (PMID 21600321)
- Trimedoxime inhibits the reaction [Isoflurophate results in decreased activity of ACHE protein] (PMID 24065055, 24345352)
- Trimedoxime inhibits the reaction [Paraoxon inhibits the reaction [ACHE protein results in increased hydrolysis of Acetylthiocholine analog]] (PMID 21600321)
- Trimedoxime inhibits the reaction [Paraoxon results in decreased activity of ACHE protein] (PMID 24065055, 24345352)
